Organism: Homo sapiens

Complexes listed under this subunit:
Carboxypeptidase N: CPN1, [this subunit] [CORUM; PMID 6750606]

Subunit: CPN2